Glycolysis and gluconeogenesis
Saccharomyces cerevisiae pathway, WikiPathways WP515
Classified as: gluconeogenesis pathway; glycolysis pathway; glycolysis/gluconeogenesis pathway

Gluconeogenesis is the generation of glucose from non-sugar carbon substrates such as pyruvate, lactate, glycerol, and glucogenic amino acids (primarily alanine and glutamine). The process is essentially the reversal of the glycolysis pathway. The pathway is particularly important in animals, as the production of glucose from other metabolites is necessary for use as a fuel source by the brain, testes, erythrocytes and kidney medulla, all of which can use only glucose as the energy source. Gluconeogenesis in animals is perfomed mostly in the liver. The pathway is carried by cytoplasmic enzymes to the level of glucose-6-phosphate. Since free glucose tends to freely diffuse out of the cell, actual glucose formation is carried out in the lumen of the endoplasmic reticulum by gluocose-6-phosphatase . Glucose is then shuttled into the cytosol by glucose transporters. The main souces of carbon for gluconeogenesis in animals is lactate, formed in skeletal muscle cells during anaerobic glycolysis and carried to the liver in the blood stream. The conversion of glucose into lactate by glycolysis and back to glucose by gluconeogenesis is referred to as the Cori Cycle. 

Pathway summary from MetaCyc

Interactions:
- Glucose leads to Glucose 6-phosphate
- Glucose 6-phosphate leads to Fructose-6-phosphate
- Fructose-6-phosphate leads to Glucose 6-phosphate
- Fructose-6-phosphate leads to Fructose-1,6-bisphosphate
- Fructose-1,6-bisphosphate leads to Fructose-6-phosphate
- Fructose-1,6-bisphosphate leads to TPI1
- TPI1 leads to Fructose-1,6-bisphosphate
- TPI1 leads to 1,3-Bisphosphoglycerate
- 1,3-Bisphosphoglycerate leads to TPI1
- 1,3-Bisphosphoglycerate leads to 3-Phosphoglycerate
- 3-Phosphoglycerate leads to 1,3-Bisphosphoglycerate
- 3-Phosphoglycerate leads to 2-Phosphoglycerate
- 2-Phosphoglycerate leads to 3-Phosphoglycerate
- 2-Phosphoglycerate leads to Phosphoenolpyruvate
- Phosphoenolpyruvate leads to 2-Phosphoglycerate
- Phosphoenolpyruvate leads to Pyruvate
- Pyruvate leads to Acetaldehyde
- Pyruvate leads to Oxaloacetate
- Pyruvate <-> Pyruvate [nucleus] (dashed line)
- Acetaldehyde leads to Acetate
- Acetaldehyde <-> Acetaldehyde [nucleus] (dashed line)
- Acetate leads to Acetyl-CoA [nucleus]
- Acetate <-> Acetate [nucleus] (dashed line)
- Acetyl-CoA [nucleus] <-> Acetyl-CoA [nucleus] (dashed line)
- Acetyl-CoA [nucleus] leads to [TCA Cycle] [nucleus]
- [TCA Cycle] [nucleus] leads to Malate [nucleus]
- Malate [nucleus] leads to Pyruvate [nucleus]
- Malate [nucleus] <-> Oxaloacetate [nucleus]
- Pyruvate [nucleus] leads to Acetyl-CoA [nucleus]
- Oxaloacetate [nucleus] leads to [TCA Cycle] [nucleus]
- Acetate [nucleus] leads to Acetyl-CoA [nucleus]
- Acetaldehyde [nucleus] <-> Ethanol
- Acetaldehyde [nucleus] leads to Acetate [nucleus]
- Oxaloacetate leads to Phosphoenolpyruvate
- Oxaloacetate <-> Malate
- Oxaloacetate <-> Oxaloacetate [nucleus] (catalysed by OAC1 [nucleus]; dashed line)
- Malate <-> Malate [nucleus] (dashed line)
- Ethanol <-> Acetaldehyde
- Ethanol <-> Ethanol (dashed line)
- Glycolysis leads to Glycolysis
- Dihydroxyacetone phosphate leads to Glyceraldehyde-3-phosphate
- Glyceraldehyde-3-phosphate leads to Dihydroxyacetone phosphate

Also drawn, without a connecting line: (TDH1 (HEM15), TDH2, TDH3); (HXK2, GLK1, HXK1); (PFK2, PFK1); PGI1; FBP1; FBA1; PGK1; GPM1; ENO1; ENO2; ADH1; ADH2; PDC1; CDC19; ADH5; PCK1; PDC5; ALD6; PYK2; PDC6; PYC1; PYC2; ACS2 [nucleus]; ADH3 (mt) [nucleus]; MDH2; ADH4 (mt) [nucleus]; MDH3; ALD4 (mt) [nucleus]; ACS1 (mt) [nucleus]; PDA1 [nucleus]; MAE1 [nucleus]; PDB1 [nucleus]; LAT1 [nucleus]; LPD1 [nucleus]; PDX1 [nucleus]; MDH1 (mt) [nucleus]

Genes and proteins (43): ADH5, HEM15, MDH3, GPM1, PDC6, HXK2, PDB1, ENO2, ADH3, PGI1, PDC1, LAT1, ADH1, FBA1, PYK2, ACS2, PGK1, ACS1, TPI1, PDC5, GLK1, ADH4, PYC1, ALD6, TDH2, PFK2, MDH1, TDH3, PYC2, PDX1, ENO1, LPD1, PDA1, ALD4, ADH2, MDH2, HXK1, PCK1, OAC1, CDC19, PFK1, MAE1, FBP1

Metabolites: Dihydroxyacetone phosphate (HMDB0001473), Acetaldehyde (CAS 75-07-0), Pyruvate (HMDB0000243), Fructose-1,6-bisphosphate (HMDB0001058), Glucose (Wikidata Q37525), Ethanol (CAS 64-17-5), Malate (CAS 6915-15-7), Acetate (CAS 64-19-7), Acetyl-CoA (CAS 72-89-9), Fructose-6-phosphate (CAS 643-13-0), Glucose 6-phosphate (HMDB0001401), Oxaloacetate (HMDB0000223), Glyceraldehyde-3-phosphate (HMDB0001112), 1,3-Bisphosphoglycerate (HMDB0001270), 3-Phosphoglycerate (HMDB0000807), 2-Phosphoglycerate (HMDB0000362), Phosphoenolpyruvate (CAS 138-08-9)

Linked pathways: TCA Cycle
Diagram labels: Mitochondrion
Literature for components:
- OAC1: PMID 10428783
References:
- Lardy HA (1966) Gluconeogenesis: pathways and hormonal regulation. Harvey Lect. PMID 5338068
- Palmieri L et al. (1999) Identification of the yeast mitochondrial transporter for oxaloacetate and sulfate. J Biol Chem. PMID 10428783
- Eisenstein AB (1967) Current concepts of gluconeogenesis. Am J Clin Nutr. PMID 5335797
- Katz J et al. (1999) Recycling of glucose and determination of the Cori Cycle and gluconeogenesis. Am J Physiol. PMID 10484349
- Waterhouse C et al. (1969) Cori cycle activity in man. J Clin Invest. PMID 5355347